Reaction: N(tele)-phospho-L-histidyl-[protein] (MNXM1090215) + ADP (MNXM40333) = L-histidyl-[protein] (MNXM1091306) + ATP (MNXM3)
Not balanced or not checked.
Compounds:
- N(tele)-phospho-L-histidyl-[protein] (MNXM1090215; rheaG:10719)
- ADP (MNXM40333; chebi:456216), C10H12N5O10P2, charge -3, SMILES NC1=NC=NC2=C1N=CN2[C@@H]1O[C@H](COP(=O)([O-])OP(=O)([O-])[O-])[C@@H](O)[C@H]1O
- L-histidyl-[protein] (MNXM1091306; rheaG:9745)
- ATP (MNXM3; chebi:30616), C10H12N5O13P3, charge -4, SMILES NC1=NC=NC2=C1N=CN2[C@@H]1O[C@H](COP(=O)([O-])OP(=O)([O-])OP(=O)([O-])[O-])[C@@H](O)[C@H]1O

The same reaction in each source database:
- Rhea: L-histidyl-[protein] + ATP = N(tele)-phospho-L-histidyl-[protein] + ADP + H(+)

Names: protein-histidine tele-kinase
EC numbers: 2.7.13.2 (protein-histidine tele-kinase)
Source identifiers: Rhea 11860
MetaNetX MNXR165494
